MNXR141396: 2-oxoaldehyde dehydrogenase (NADP(+))

Reaction: 2-Keto-3-deoxy-D-glucose (MNXM164144) + NADP(+) (MNXM5) + H2O (WATER) = 2-dehydro-3-deoxy-D-gluconate (MNXM440) + NADPH (MNXM738702)
Not balanced or not checked.
EC numbers: 1.2.1.49 (2-oxoaldehyde dehydrogenase (NADP(+)))

The same reaction in each source database:
- SABIO-RK 10124: H2O + NADP+ + 2-Keto-3-deoxy-D-glucose = H+ + NADPH + 2-Keto-3-deoxy-D-gluconate
